RHEA:67008: mRNA (guanine-N(7))-methyltransferase

Enzyme classification: EC 2.1.1.56, mRNA (guanine-N(7))-methyltransferase
Equation: a 5'-end (5'-triphosphoguanosine)-ribonucleoside in mRNA + S-adenosyl-L-methionine = a 5'-end (N(7)-methyl 5'-triphosphoguanosine)-ribonucleoside in mRNA + S-adenosyl-L-homocysteine
Left side:
- a 5'-end (5'-triphosphoguanosine)-ribonucleoside in mRNA: GENERIC:17166; reactive part a 5'-(5'-triphosphoguanosine)-ribonucleoside residue (CHEBI:167617)
- S-adenosyl-L-methionine [S-adenosyl-L-methionine zwitterion]: CHEBI:59789; formula C15H23N6O5S, charge 1; SMILES C[S+](CC[C@H]([NH3+])C(=O)[O-])C[C@H]1O[C@@H](n2cnc3c(N)ncnc32)[C@H](O)[C@@H]1O
Right side:
- a 5'-end (N(7)-methyl 5'-triphosphoguanosine)-ribonucleoside in mRNA: GENERIC:17167; reactive part a 5'-(N(7)-methyl 5'-triphosphoguanosine)-ribonucleoside residue (CHEBI:156461)
- S-adenosyl-L-homocysteine [S-adenosyl-L-homocysteine zwitterion]: CHEBI:57856; formula C14H20N6O5S, charge 0; SMILES Nc1ncnc2c1ncn2[C@@H]1O[C@H](CSCC[C@H]([NH3+])C(=O)[O-])[C@@H](O)[C@H]1O
Reaction SMILES (left to right): *O[C@H]1[C@@H](O)[C@H](*)O[C@@H]1COP(=O)([O-])OP(=O)([O-])OP(=O)([O-])OC[C@H]1O[C@@H](N2C=NC3=C2N=C(N)NC3=O)[C@H](O)[C@@H]1O.C[S+](CC[C@H]([NH3+])C(=O)[O-])C[C@H]1O[C@@H](N2C=NC3=C2N=CN=C3N)[C@H](O)[C@@H]1O>>*O[C@H]1[C@@H](O)[C@H](*)O[C@@H]1COP(=O)([O-])OP(=O)([O-])OP(=O)([O-])OC[C@H]1O[C@@H](N2C=[N+](C)C3=C2N=C(N)NC3=O)[C@H](O)[C@@H]1O.NC1=NC=NC2=C1N=CN2[C@@H]1O[C@H](CSCC[C@H]([NH3+])C(=O)[O-])[C@@H](O)[C@H]1O
Status: approved, chemically balanced.
Cross-references: MetaCyc MRNA-GUANINE-N7--METHYLTRANSFERASE-RXN
General form of 1 reaction(s):
- a 5'-end (5'-triphosphoguanosine)-(purine-ribonucleoside) in mRNA + S-adenosyl-L-methionine = a 5'-end (N(7)-methyl 5'-triphosphoguanosine)-(purine-ribonucleoside) in mRNA + S-adenosyl-L-homocysteine (RHEA:11220)

Enzymes curated in Swiss-Prot (195 proteins, 190 organisms):
- Dengue virus type 3 (strain Philippines/H87/1956) (DENV-3): Genome polyprotein (P27915; experimental; PMID:21147775)
- Dengue virus type 3 (strain Sri Lanka/1266/2000) (DENV-3): pol, Genome polyprotein (Q6YMS4; experimental; PMID:26578813)
- Homo sapiens (Human): RNMT, mRNA cap guanine-N(7) methyltransferase (O43148; experimental; PMID:10347220, PMID:27422871, PMID:9705270, PMID:9790902)
- Porcine epidemic diarrhea virus (strain CV777) (PEDV): rep, Replicase polyprotein 1ab (P0C6Y4; experimental; PMID:32461321)
- Rotavirus A (isolate RVA/Monkey/South Africa/SA11-H96/1958/G3P5B[2]) (RV-A) (Simian Agent 11 (isolate SI/South Africa/H96/58)): Protein VP3 (A2T3S5; experimental; PMID:10603323)
- Severe acute respiratory syndrome coronavirus (SARS-CoV): rep, Replicase polyprotein 1ab (P0C6X7; experimental; PMID:34845015)
- Severe acute respiratory syndrome coronavirus 2 (2019-nCoV) (SARS-CoV-2): rep, Replicase polyprotein 1ab (P0DTD1; experimental; PMID:35944563)
- Toxoplasma gondii (strain ATCC 50611 / Me49): TGME49_272720, mRNA cap guanine-N(7) methyltransferase (S8F527; experimental; PMID:40595475)
- Trypanosoma brucei brucei (strain 927/4 GUTat10.1): CMT1, mRNA cap guanine-N(7) methyltransferase (Q4FKP8; experimental; PMID:16431985, PMID:39011881); CGM1, Cap guanylyltransferase-methyltransferase 1 (Q57V03; experimental; PMID:17416901)
- Vaccinia virus (strain Western Reserve) (VACV) (Vaccinia virus (strain WR)): OPG113, mRNA-capping enzyme catalytic subunit (P04298; experimental; PMID:18256245)
- West Nile virus (strain NY-99) (WNV) (West Nile virus (strain NY-1999)): GP1, Genome polyprotein (Q9Q6P4; experimental; PMID:19850911, PMID:20685660)
- White bream virus (isolate Blicca bjoerkna L./Germany/DF24/00) (WBV): 1a, Replicase polyprotein 1a (Q008X5; experimental; PMID:36265859); rep, Replicase polyprotein 1ab (Q008X6; physiological direction left-to-right; experimental; PMID:36265859)
- Acanthamoeba polyphaga mimivirus (APMV): MIMI_R382, Probable mRNA-capping enzyme (Q5UQX1; by sequence model)
- Aedes pseudoscutellaris reovirus (isolate France) (ApRV): S5, Outer capsid protein VP5 (Q2Y0E6)
- African swine fever virus (isolate Pig/Kenya/KEN-50/1950) (ASFV): Ken-113, mRNA-capping enzyme (P0C995; by sequence model)
- African swine fever virus (isolate Tick/Malawi/Lil 20-1/1983) (ASFV): Mal-109, mRNA-capping enzyme (Q65216; by sequence model)
- African swine fever virus (isolate Tick/South Africa/Pretoriuskop Pr4/1996) (ASFV): Pret-113, mRNA-capping enzyme (P0C993; by sequence model)
- African swine fever virus (isolate Warthog/Namibia/Wart80/1980) (ASFV): War-111, mRNA-capping enzyme (P0C994; by sequence model)
- African swine fever virus (strain Badajoz 1971 Vero-adapted) (Ba71V) (ASFV): Ba71V-101, mRNA-capping enzyme (P32094; by sequence model)
- Alkhumra hemorrhagic fever virus (ALKV) (Alkhurma hemorrhagic fever virus): Genome polyprotein (Q91B85; by sequence model)
- Alphamesonivirus 1 (isolate Aedes harrisoni/Cote d'Ivoire/C79/2004) (CAVV) (Cavally virus (isolate C79)): pp1ab, Replicase polyprotein 1ab (F8RL29; physiological direction left-to-right)
- Aquareovirus A (isolate Chum salmon/Japan/CSRV/1981) (AQRV-A): S1, Outer capsid protein VP1 (Q8VA43)
- Aquareovirus C (isolate Golden shiner/USA/GSRV/1977) (AQRV-C): S1, Outer capsid protein VP1 (Q8JU62)
- Aquareovirus G (isolate American grass carp/USA/PB01-155/-) (AQRV-G): S1, Outer capsid protein VP1 (B2BND9)
- Arabidopsis thaliana (Mouse-ear cress): At3g52210, mRNA cap guanine-N(7) methyltransferase 2 (Q5HZ60; by sequence model); At3g20650, mRNA cap guanine-N(7) methyltransferase 1 (Q9LHQ7; by sequence model)
- Aspergillus clavatus (strain ATCC 1007 / CBS 513.65 / DSM 816 / NCTC 3887 / NRRL 1 / QM 1276 / 107): abd1, mRNA cap guanine-N(7) methyltransferase (A1CT57; by similarity)
- Aspergillus fischeri (strain ATCC 1020 / DSM 3700 / CBS 544.65 / FGSC A1164 / JCM 1740 / NRRL 181 / WB 181) (Neosartorya fischeri): abd1, mRNA cap guanine-N(7) methyltransferase (A1DMG9; by similarity)
- Aspergillus fumigatus (strain ATCC MYA-4609 / CBS 101355 / FGSC A1100 / Af293) (Neosartorya fumigata): abd1, mRNA cap guanine-N(7) methyltransferase (Q4WN42; by similarity)
- Aspergillus niger (strain ATCC MYA-4892 / CBS 513.88 / FGSC A1513): abd1, mRNA cap guanine-N(7) methyltransferase (A2QVS9; by similarity)
- Aspergillus oryzae (strain ATCC 42149 / RIB 40) (Yellow koji mold): abd1, mRNA cap guanine-N(7) methyltransferase (Q2UM19; by similarity)
- Avian infectious bronchitis virus (strain Beaudette) (IBV): rep, Replicase polyprotein 1ab (P0C6Y1; by similarity)
- Banna virus (BAV): Segment-3, Viral guanylyltransferase VP3 (Q9INI4; curator inference; PMID:15784908)
- Banzi virus (BANV): Genome polyprotein (C8XPA8; by sequence model)
- Bat coronavirus 133/2005 (BtCoV) (BtCoV/133/2005): rep, Replicase polyprotein 1ab (P0C6W1; physiological direction left-to-right; by similarity)
- Bat coronavirus 279/2005 (BtCoV) (BtCoV/279/2005): rep, Replicase polyprotein 1ab (P0C6V9; physiological direction left-to-right; by similarity)
- Bat coronavirus 512/2005 (BtCoV) (BtCoV/512/2005): rep, Replicase polyprotein 1ab (P0C6W0; by similarity)
- Bat coronavirus HKU3 (BtCoV) (SARS-like coronavirus HKU3): rep, Replicase polyprotein 1ab (P0C6W2; physiological direction left-to-right; by similarity)
- Bat coronavirus HKU4 (BtCoV) (BtCoV/HKU4/2004): rep, Replicase polyprotein 1ab (P0C6W3; physiological direction left-to-right; by similarity)
- Bat coronavirus HKU5 (BtCoV) (BtCoV/HKU5/2004): rep, Replicase polyprotein 1ab (P0C6W4; physiological direction left-to-right; by similarity)
- Bat coronavirus HKU9 (BtCoV) (BtCoV/HKU9): rep, Replicase polyprotein 1ab (P0C6W5; physiological direction left-to-right; by similarity)
- Bat coronavirus Rp3/2004 (BtCoV/Rp3/2004) (SARS-like coronavirus Rp3): rep, Replicase polyprotein 1ab (P0C6W6; physiological direction left-to-right; by similarity)
- Bovine coronavirus (strain 98TXSF-110-ENT) (BCoV-ENT) (BCV): rep, Replicase polyprotein 1ab (P0C6W7; physiological direction left-to-right; by similarity)
- Bovine coronavirus (strain 98TXSF-110-LUN) (BCoV-LUN) (BCV): rep, Replicase polyprotein 1ab (P0C6W8; physiological direction left-to-right; by similarity)
- Bovine coronavirus (strain Mebus) (BCoV) (BCV): rep, Replicase polyprotein 1ab (P0C6W9; physiological direction left-to-right; by similarity)
- Bovine coronavirus (strain Quebec) (BCoV) (BCV): rep, Replicase polyprotein 1ab (P0C6X0; physiological direction left-to-right; by similarity)
- Bussuquara virus (BUSV): Genome polyprotein (Q32ZE0; by sequence model)
- Caenorhabditis briggsae: CBG12234, mRNA cap guanine-N(7) methyltransferase (Q61E36; by similarity)
- Caenorhabditis elegans: tag-72, mRNA cap guanine-N(7) methyltransferase (Q9XVS1; by similarity)
- Camelpox virus (strain CMS): CMP103R, mRNA-capping enzyme catalytic subunit (Q775U0; by sequence model)
- Camelpox virus (strain M-96): CMLV104, mRNA-capping enzyme catalytic subunit (Q8V2R8; by sequence model)
- Candida albicans (strain SC5314 / ATCC MYA-2876) (Yeast): ABD1, mRNA cap guanine-N(7) methyltransferase (Q5ADX5; by similarity)
- Candida glabrata (strain ATCC 2001 / BCRC 20586 / JCM 3761 / NBRC 0622 / NRRL Y-65 / CBS 138) (Yeast) (Nakaseomyces glabratus): ABD1, mRNA cap guanine-N(7) methyltransferase (Q6FML4; by similarity)
- Citrus psorosis virus (isolate Spain/P-121) (CPsV) (Citrus ringspot virus): L, RNA-directed RNA polymerase L (Q6DN67)
- Cowpox virus (strain Brighton Red) (CPV): CPXV118, mRNA-capping enzyme catalytic subunit (Q8QMV9; by sequence model)
- Cowpox virus (strain GRI-90 / Grishak) (CPV): E1R, mRNA-capping enzyme catalytic subunit (Q80DX6; by sequence model)
- Cryphonectria parasitica mycoreovirus 1 (strain 9B21) (CpMYRV-1): S3, Outer capsid protein VP3 (Q7TDB4)
- Cryptococcus deneoformans (strain B-3501A) (Cryptococcus neoformans var. neoformans serotype D): ABD1, mRNA cap guanine-N(7) methyltransferase (P0CO65; by similarity)
- Cryptococcus deneoformans (strain JEC21 / ATCC MYA-565) (Cryptococcus neoformans var. neoformans serotype D): ABD1, mRNA cap guanine-N(7) methyltransferase (P0CO64; by similarity)
- Danio rerio (Zebrafish) (Brachydanio rerio): rnmt, mRNA cap guanine-N(7) methyltransferase (Q1MTD3; by similarity)
- Debaryomyces hansenii (strain ATCC 36239 / CBS 767 / BCRC 21394 / JCM 1990 / NBRC 0083 / IGC 2968) (Yeast) (Torulaspora hansenii): ABD1, mRNA cap guanine-N(7) methyltransferase (Q6BMH4; by similarity)
- Dengue virus type 1 (strain Brazil/97-11/1997) (DENV-1): Genome polyprotein (P27909; by sequence model)
- Dengue virus type 1 (strain Nauru/West Pac/1974) (DENV-1): Genome polyprotein (P17763; by sequence model)
- Dengue virus type 1 (strain Singapore/S275/1990) (DENV-1): Genome polyprotein (P33478; by sequence model)
- Dengue virus type 2 (isolate Thailand/0168/1979) (DENV-2): Genome polyprotein (P14337; by sequence model)
- Dengue virus type 2 (strain 16681-PDK53) (DENV-2): Genome polyprotein (P29991; by sequence model)
- Dengue virus type 2 (strain Jamaica/1409/1983) (DENV-2): Genome polyprotein (P07564; by sequence model)
- Dengue virus type 2 (strain Peru/IQT2913/1996) (DENV-2): Genome polyprotein (Q9WDA6; by sequence model)
- Dengue virus type 2 (strain Puerto Rico/PR159-S1/1969) (DENV-2): Genome polyprotein (P12823; by sequence model)
- Dengue virus type 2 (strain Thailand/16681/1984) (DENV-2): Genome polyprotein (P29990; by sequence model)
- Dengue virus type 2 (strain Thailand/NGS-C/1944) (DENV-2): Genome polyprotein (P14340; by sequence model)
- Dengue virus type 3 (strain China/80-2/1980) (DENV-3): Genome polyprotein (Q99D35; by sequence model)
- Dengue virus type 3 (strain Martinique/1243/1999) (DENV-3): pol, Genome polyprotein (Q6YMS3; by sequence model)
- Dengue virus type 3 (strain Singapore/8120/1995) (DENV-3): Genome polyprotein (Q5UB51; by sequence model)
- Dengue virus type 4 (strain Dominica/814669/1981) (DENV-4): Genome polyprotein (P09866; by sequence model)
- Dengue virus type 4 (strain Philippines/H241/1956) (DENV-4): Genome polyprotein (Q58HT7; by sequence model)
- Dengue virus type 4 (strain Singapore/8976/1995) (DENV-4): Genome polyprotein (Q5UCB8; by sequence model)
- Dengue virus type 4 (strain Thailand/0348/1991) (DENV-4): Genome polyprotein (Q2YHF0; by sequence model)
- Dengue virus type 4 (strain Thailand/0476/1997) (DENV-4): Genome polyprotein (Q2YHF2; by sequence model)
- Drosophila melanogaster (Fruit fly): Rnmt, mRNA cap guanine-N(7) methyltransferase (Q9VJQ4; by similarity)
- Edge Hill virus (EHV): Genome polyprotein (C8XPB2; by sequence model)
- Eidolon helvum bat coronavirus CMR704-P12 (Ei-BatCoV_C704): rep, Replicase polyprotein 1ab (A0A2Z4EVM4; physiological direction left-to-right; by similarity)
- Encephalitozoon cuniculi (strain GB-M1) (Microsporidian parasite): ABD1, mRNA cap guanine-N(7) methyltransferase (Q8SR66; by similarity)
- Eremothecium gossypii (strain ATCC 10895 / CBS 109.51 / FGSC 9923 / NRRL Y-1056) (Yeast) (Ashbya gossypii): ABD1, mRNA cap guanine-N(7) methyltransferase (Q754U7; by similarity)
- Fowlpox virus (strain NVSL) (FPV): FPV051, mRNA-capping enzyme small subunit (O72908); FPV146, mRNA-capping enzyme catalytic subunit (Q9J584; by sequence model)
- Human coronavirus 229E (HCoV-229E): rep, Replicase polyprotein 1ab (P0C6X1; by similarity)
- Human coronavirus HKU1 (isolate N1) (HCoV-HKU1): rep, Replicase polyprotein 1ab (P0C6X2; physiological direction left-to-right; by similarity)
- Human coronavirus HKU1 (isolate N2) (HCoV-HKU1): rep, Replicase polyprotein 1ab (P0C6X3; physiological direction left-to-right; by similarity)
- Human coronavirus HKU1 (isolate N5) (HCoV-HKU1): rep, Replicase polyprotein 1ab (P0C6X4; physiological direction left-to-right; by similarity)
- Human coronavirus NL63 (HCoV-NL63): rep, Replicase polyprotein 1ab (P0C6X5; by similarity)
- Human coronavirus OC43 (HCoV-OC43): rep, Replicase polyprotein 1ab (P0C6X6; physiological direction left-to-right; by similarity)
- Ilheus virus (ILHV): Genome polyprotein (Q32ZD7; by sequence model)
- Japanese encephalitis virus (strain Jaoars982) (JEV): Genome polyprotein (P32886; by sequence model)
- Japanese encephalitis virus (strain M28) (JEV): Genome polyprotein (G3FEX6; by sequence model)
- Japanese encephalitis virus (strain SA(v)) (JEV): Genome polyprotein (P19110; by sequence model)
- Japanese encephalitis virus (strain SA-14) (JEV): Genome polyprotein (P27395; by sequence model)
- Kluyveromyces lactis (strain ATCC 8585 / CBS 2359 / DSM 70799 / NBRC 1267 / NRRL Y-1140 / WM37) (Yeast) (Candida sphaerica): ABD1, mRNA cap guanine-N(7) methyltransferase (Q6CKI0; by similarity)
- Kokobera virus (KOKV): Genome polyprotein (Q32ZD5; by sequence model)
- Kunjin virus (strain MRM61C): Genome polyprotein (P14335; by sequence model)
- Kyasanur forest disease virus (KFDV): Genome polyprotein (D7RF80; by sequence model)
- Langat virus (strain TP21): Genome polyprotein (P29837; by sequence model)
- Lodderomyces elongisporus (strain ATCC 11503 / CBS 2605 / JCM 1781 / NBRC 1676 / NRRL YB-4239) (Yeast) (Saccharomyces elongisporus): ABD1, mRNA cap guanine-N(7) methyltransferase (A5E032; by similarity)
- Louping ill virus (LIV): Genome polyprotein (P22338; by sequence model)
- Louping ill virus (isolate Grouses/Scotland/K/1980) (LIV): Genome polyprotein (P35765; by sequence model)
- Lymantria dispar cypovirus 1 (isolate Rao) (LdCPV-1): S4, Outer capsid protein VP4 (Q91ID8)
- Macaca fascicularis (Crab-eating macaque) (Cynomolgus monkey): RNMT, mRNA cap guanine-N(7) methyltransferase (Q4R7K1; by similarity)
- Meyerozyma guilliermondii (strain ATCC 6260 / CBS 566 / DSM 6381 / JCM 1539 / NBRC 10279 / NRRL Y-324) (Yeast) (Candida guilliermondii): ABD1, mRNA cap guanine-N(7) methyltransferase (A5DDJ4; by similarity)
- Middle East respiratory syndrome-related coronavirus (isolate United Kingdom/H123990006/2012) (MERS-CoV) (Betacoronavirus England 1): rep, Replicase polyprotein 1ab (K9N7C7; physiological direction left-to-right; by similarity)
- Mirafiori lettuce virus (isolate Lettuce/Netherlands/LS301-O) (MiLV) (Mirafiori lettuce big-vein virus): L, RNA-directed RNA polymerase L (Q8BCV9)
- Monkeypox virus (MPXV): OPG113, mRNA-capping enzyme catalytic subunit (A0A7H0DN85; by similarity)
- Mosquito cell fusing agent (CFA flavivirus): Genome polyprotein (P33515; by sequence model)
- Murine coronavirus (strain 2) (MHV-2) (Murine hepatitis virus): rep, Replicase polyprotein 1ab (P0C6X8; physiological direction left-to-right; by similarity)
- Murine coronavirus (strain A59) (MHV-A59) (Murine hepatitis virus): rep, Replicase polyprotein 1ab (P0C6X9; physiological direction left-to-right; by similarity)
- Murine coronavirus (strain JHM) (MHV-JHM) (Murine hepatitis virus): rep, Replicase polyprotein 1ab (P0C6Y0; physiological direction left-to-right; by similarity)
- Murray valley encephalitis virus (strain MVE-1-51) (MVEV): Genome polyprotein (P05769; by sequence model)
- Mus musculus (Mouse): Rnmt, mRNA cap guanine-N(7) methyltransferase (Q9D0L8; by similarity)
- Omsk hemorrhagic fever virus (OHFV): Genome polyprotein (Q7T6D2; by sequence model)
- Oryza sativa subsp. japonica (Rice): Os02g0780600, mRNA cap guanine-N(7) methyltransferase 2 (Q6K833; by sequence model); Os08g0180000, mRNA cap guanine-N(7) methyltransferase 1 (Q6Z9U7; by sequence model)
- Pacific salmon nidovirus (PsNV): rep, Replicase polyprotein 1ab (A0AAE6IRP8; by similarity)
- Porcine transmissible gastroenteritis coronavirus (strain Purdue) (TGEV): rep, Replicase polyprotein 1ab (P0C6Y5; by similarity)
- Pyricularia oryzae (strain 70-15 / ATCC MYA-4617 / FGSC 8958) (Rice blast fungus) (Magnaporthe oryzae): ABD1, mRNA cap guanine-N(7) methyltransferase (A4R8D7; by similarity)
- Rabbit fibroma virus (strain Kasza) (RFV) (Shope fibroma virus (strain Kasza)): D3R, mRNA-capping enzyme catalytic subunit (P25950; by sequence model)
- Rattus norvegicus (Rat): Rnmt, mRNA cap guanine-N(7) methyltransferase (Q5U2U7; by similarity)
- Reovirus type 1 (strain Lang) (T1L) (Mammalian orthoreovirus 1): L2, Outer capsid protein lambda-2 (Q91RA6)
- Reovirus type 2 (strain D5/Jones) (T2J) (Mammalian orthoreovirus 2): L2, Outer capsid protein lambda-2 (Q91RA4)
- Reovirus type 3 (strain Dearing) (T3D) (Mammalian orthoreovirus 3): L2, Outer capsid protein lambda-2 (P11079)
- Rice ragged stunt virus (isolate Thailand) (RRSV): S2, Outer capsid protein VP2 (O56043)
- Rocio virus (ROCV): Genome polyprotein (Q32ZD4; by sequence model)
- Rotavirus A (isolate RVA/Equine/United Kingdom/L338/1988/G13P12[18]) (RV-A): Protein VP3 (Q6WNV7; by sequence model)
- Rotavirus A (isolate RVA/Human/Belgium/B4106/2000/G3P11[14]) (RV-A) (Rotavirus A (isolate B4106)): Protein VP3 (Q3ZK57; by sequence model)
- Rotavirus A (isolate RVA/Human/India/116E/1986/G9P8[11]) (RV-A): Protein VP3 (Q91HJ9; by sequence model)
- Rotavirus A (isolate RVA/Human/United Kingdom/A64/1987/G10P11[14]) (RV-A): Protein VP3 (B1NKR1; by sequence model)
- Rotavirus A (isolate RVA/Human/United States/WI61/1983/G9P1A[8]) (RV-A): Protein VP3 (B1NKU3; by sequence model)
- Rotavirus A (isolate RVA/Monkey/United States/TUCH/2003/G3P[24]) (RV-A): Protein VP3 (B3F2X7; by sequence model)
- Rotavirus A (strain RVA/Chicken/Ireland/Ch2/1979/G7P[X]) (RV-A) (Rotavirus A (strain Ch-2)): Protein VP3 (Q6WNV6; by sequence model)
- Rotavirus A (strain RVA/Cow/France/RF/1975/G6P6[1]) (RV-A): Protein VP3 (Q8BB04; by sequence model)
- Rotavirus A (strain RVA/Cow/United Kingdom/UK/1975/G6P7[5]) (RV-A): Protein VP3 (Q6WAT6; by sequence model)
- Rotavirus A (strain RVA/Cow/United States/NCDV-Lincoln/1969/G6P6[1]) (RV-A) (Rotavirus A (strain Nebraska calf diarrhea virus)): Protein VP3 (A7J3A0; by sequence model)
- Rotavirus A (strain RVA/Cow/United States/WC3/1981/G6P7[5]) (RV-A) (Rotavirus (strain Wistar calf 3)): Protein VP3 (B2BMF9; by sequence model)
- Rotavirus A (strain RVA/Human/Indonesia/69M/1980/G8P4[10]) (RV-A): Protein VP3 (Q6WNW3; by sequence model)
- Rotavirus A (strain RVA/Human/Japan/AU-1/1982/G3P3[9]) (RV-A): Protein VP3 (A4ZCW6; by sequence model)
- Rotavirus A (strain RVA/Human/Japan/KU/1995/G1P1A[8]) (RV-A): Protein VP3 (Q9QNB1; by sequence model)
- Rotavirus A (strain RVA/Human/Japan/S2/1980/G2P1B[4]) (RV-A): Protein VP3 (A7J392; by sequence model)
- Rotavirus A (strain RVA/Human/Japan/YO/1977/G3P1A[8]) (RV-A): Protein VP3 (A7J3A4; by sequence model)
- Rotavirus A (strain RVA/Human/Philippines/L26/1987/G12P1B[4]) (RV-A): Protein VP3 (B1NKS7; by sequence model)
- Rotavirus A (strain RVA/Human/United Kingdom/ST3/1975/G4P2A[6]) (RV-A) (Rotavirus A (strain St. Thomas 3)): Protein VP3 (B1NKT9; by sequence model)
- Rotavirus A (strain RVA/Human/United States/D/1974/G1P1A[8]) (RV-A): Protein VP3 (B1NKR5; by sequence model)
- Rotavirus A (strain RVA/Human/United States/DS-1/1976/G2P1B[4]) (RV-A) (Rotavirus A (strain DS1)): Protein VP3 (Q6WNW5; by sequence model)
- Rotavirus A (strain RVA/Human/United States/P/1974/G3P1A[8]) (RV-A): Protein VP3 (B1NKT1; by sequence model)
- Rotavirus A (strain RVA/Human/United States/Wa/1974/G1P1A[8]) (RV-A): Protein VP3 (Q6WVH5; by sequence model)
- Rotavirus A (strain RVA/Pig/United States/OSU/1977/G5P9[7]) (RV-A) (Rotavirus A (strain Ohio State University)): Protein VP3 (Q6WNV8; by sequence model)
- Rotavirus A (strain RVA/SA11-Both/G3P5B[2]) (RV-A) (Simian Agent 11 (strain Both)): Protein VP3 (P15736; by sequence model)
- Rotavirus C (isolate RVC/Cow/Japan/Shintoku/1991/G2P[3]) (RV-C): Protein VP3 (Q65526; by sequence model)
- Rotavirus C (isolate RVC/Human/United Kingdom/Bristol/1989) (RV-C): Protein VP3 (Q82041; by sequence model)
- Rotavirus C (strain RVC/Pig/United States/Cowden/1980) (RV-C): Protein VP3 (P26192; by sequence model)
- Rotavirus X (isolate RVX/Human/Bangladesh/NADRV-B219/2002/GXP[X]) (RV ADRV-N) (Rotavirus (isolate novel adult diarrhea rotavirus-B219)): Protein VP3 (A9Q1K9)
- Rotavirus X (strain RVX/Human/China/NADRV-J19/1997/GXP[X]) (RV ADRV-N) (Rotavirus (isolate novel adult diarrhea rotavirus-J19)): Protein VP3 (Q45UF7)
- Saccharomyces cerevisiae (strain ATCC 204508 / S288c) (Baker's yeast): ABD1, mRNA cap guanine-N(7) methyltransferase (P32783; by similarity)
- Scheffersomyces stipitis (strain ATCC 58785 / CBS 6054 / NBRC 10063 / NRRL Y-11545) (Yeast) (Pichia stipitis): ABD1, mRNA cap guanine-N(7) methyltransferase (A3GEV2; by similarity)
- Schizosaccharomyces pombe (strain 972 / ATCC 24843) (Fission yeast): pcm1, mRNA cap guanine-N(7) methyltransferase (O74880; by similarity)
- St. louis encephalitis virus (strain MS1-7): Genome polyprotein (P09732; by sequence model)
- Swinepox virus (strain Kasza) (SWPV): mRNA-capping enzyme small subunit (Q08512)
- Tembusu virus (TMUV): Genome polyprotein (G1CRV4; by sequence model)
- Tick-borne encephalitis virus (strain Hypr) (TBEV): Genome polyprotein (Q01299; by sequence model)
- Tick-borne encephalitis virus European subtype (strain Neudoerfl) (NEUV) (Neudoerfl virus): Genome polyprotein (P14336; by sequence model)
- Tick-borne encephalitis virus Far Eastern subtype (strain Sofjin) (SOFV) (Sofjin virus): Genome polyprotein (P07720; by sequence model)
- Tick-borne powassan virus (strain LB) (POWV) (Powassan virus): Genome polyprotein (Q04538; by sequence model)
- Usutu virus (USUV): Genome polyprotein (Q5WPU5; by sequence model)
- Vaccinia virus (strain Ankara) (VACV): OPG113, mRNA-capping enzyme catalytic subunit (O57209; by similarity)
- Vaccinia virus (strain Copenhagen) (VACV): OPG113, mRNA-capping enzyme catalytic subunit (P20979; by similarity)
- Vaccinia virus (strain Tian Tan) (VACV): OPG113, mRNA-capping enzyme catalytic subunit (Q9JFA8; by similarity)
- Variola virus: D1R, mRNA-capping enzyme catalytic subunit (P0DSX6; by sequence model)
- Variola virus (isolate Human/India/Ind3/1967) (VARV) (Smallpox virus): D1R, mRNA-capping enzyme catalytic subunit (P0DSX5; by sequence model)
- Wesselsbron virus (WSLV): Genome polyprotein (C5H431; by sequence model)
- West Nile virus (WNV): Genome polyprotein (P06935; by sequence model)
- Xenopus laevis (African clawed frog): rnmt, mRNA cap guanine-N(7) methyltransferase (Q9I8S2; by similarity)
- Xenopus tropicalis (Western clawed frog) (Silurana tropicalis): rnmt, mRNA cap guanine-N(7) methyltransferase (Q28FT4; by similarity)
- Yaba monkey tumor virus (strain VR587) (YMTV): 89L, mRNA-capping enzyme small subunit (Q9QB92)
- Yarrowia lipolytica (strain CLIB 122 / E 150) (Yeast) (Candida lipolytica): ABD1, mRNA cap guanine-N(7) methyltransferase (Q6CC11; by similarity)
- Yellow fever virus (isolate Angola/14FA/1971) (YFV): Genome polyprotein (Q1X881; by sequence model)
- Yellow fever virus (isolate Ethiopia/Couma/1961) (YFV): Genome polyprotein (Q074N0; by sequence model)
- Yellow fever virus (isolate Ivory Coast/1999) (YFV): Genome polyprotein (Q6J3P1; by sequence model)
- Yellow fever virus (isolate Ivory Coast/85-82H/1982) (YFV): Genome polyprotein (Q98803; by sequence model)
- Yellow fever virus (isolate Uganda/A7094A4/1948) (YFV): Genome polyprotein (Q1X880; by sequence model)
- Yellow fever virus (strain 17D vaccine) (YFV): Genome polyprotein (P03314; by sequence model)
- Yellow fever virus (strain French neurotropic vaccine FNV) (YFV): Genome polyprotein (Q89277; by sequence model)
- Yellow fever virus (strain Ghana/Asibi/1927) (YFV): Genome polyprotein (Q6DV88; by sequence model)
- Yellow fever virus (strain Trinidad/TRINID79A/1979) (YFV): Genome polyprotein (Q9YRV3; by sequence model)
- Zika virus (ZIKV): Genome polyprotein (Q32ZE1; by sequence model)
- Zika virus (isolate ZIKV/Human/Cambodia/FSS13025/2010) (ZIKV): Genome polyprotein (A0A142I5B9; by sequence model)
- Zika virus (isolate ZIKV/Human/French Polynesia/10087PF/2013) (ZIKV): Genome polyprotein (A0A024B7W1; by sequence model)

Literature: PMID:9790902, PMID:1058472, PMID:9705270, PMID:1194287, PMID:629955, PMID:7623811, PMID:1194286
